Regulator: MAP4K2
Type: protein
Organism: Homo sapiens
Identifier: Q12851
Protein name: Mitogen-activated protein kinase kinase kinase kinase 2

Targets:
- MAP4K2 up-regulates MAP3K1 by binding. PMID 9712898
- MAP4K2 up-regulates the activity of MAP4K2 by phosphorylation at Ser170. PMID 37595580
- MAP4K2 up-regulates the activity of PSMD2 by phosphorylation at Ser361. PMID 31843888